MNXR185285: 4,4-dimethyl-14alpha-hydroxymethyl-5alpha-cholesta-8-en-3beta-ol 14-dehydrogenase

Reaction: Reduced flavin (MNXM728242) + O2 (MNXM735438) + 32-hydroxy-24,25-dihydrolanosterol (MNXM739724) = Flavin (MNXM729101) + 32-oxo-24,25-dihydrolanosterol (MNXM739722) + 2 H2O (WATER)
Not balanced or not checked.
Compounds:
- Reduced flavin (MNXM728242; seedM:cpd21035), C12H11N4O2*, charge 0, SMILES [*]N1C2=CC(C)=C(C)C=C2NC2C(=O)NC(=O)N=C21
- O2 (MNXM735438; chebi:15379), O2, charge 0, SMILES O=O
- 32-hydroxy-24,25-dihydrolanosterol (MNXM739724; chebi:87057), C30H52O2, charge 0, SMILES CC(C)CCC[C@@H](C)[C@H]1CC[C@@]2(CO)C3=C(CC[C@]12C)[C@@]1(C)CC[C@H](O)C(C)(C)[C@@H]1CC3
- Flavin (MNXM729101; seedM:cpd11630), C12H9N4O2*, charge 0, SMILES [*]N1C2=CC(C)=C(C)C=C2N=C2C(=O)NC(=O)N=C21
- 32-oxo-24,25-dihydrolanosterol (MNXM739722; chebi:87060), C30H50O2, charge 0, SMILES CC(C)CCC[C@@H](C)[C@H]1CC[C@@]2(C=O)C3=C(CC[C@]12C)[C@@]1(C)CC[C@H](O)C(C)(C)[C@@H]1CC3
- H2O (WATER; mnx:WATER), H2O, charge 0, SMILES [H]O[H]

The same reaction in each source database:
- ModelSEED rxn43647 (4,4-dimethyl-14alpha-hydroxymethyl-5alpha-cholesta-8-en-3beta-ol 14-dehydrogenase): O2 + Reduced flavin + 4,4-dimethyl-14alpha-hydroxymethyl-5alpha-cholesta-8-en-3beta-ol = 2 H2O + H+ + Flavin + 4,4-dimethyl-14alpha-formyl-5alpha-cholesta-8-en-3beta-ol
